Organism: Homo sapiens
Assembly: Heterooctamer

Components:
- SNAPIN (SNARE-associated protein Snapin, UniProt O95295), 1 copy
- BLOC1S1 (Biogenesis of lysosome-related organelles complex 1 subunit 1, UniProt P78537), 1 copy
- BLOC1S3 (Biogenesis of lysosome-related organelles complex 1 subunit 3, UniProt Q6QNY0), 1 copy
- BLOC1S2 (Biogenesis of lysosome-related organelles complex 1 subunit 2, UniProt Q6QNY1), 1 copy
- BLOC1S5 (Biogenesis of lysosome-related organelles complex 1 subunit 5, UniProt Q8TDH9), 1 copy
- DTNBP1 (Dysbindin, UniProt Q96EV8), 1 copy
- BLOC1S4 (Biogenesis of lysosome-related organelles complex 1 subunit 4, UniProt Q9NUP1), 1 copy
- BLOC1S6 (Biogenesis of lysosome-related organelles complex 1 subunit 6, UniProt Q9UL45), 1 copy

Reactome: R-HSA-429825
Evidence: physical interaction evidence used in manual assertion (ECO:0000353); intact:EBI-6160105
References: PMID 22203680, PMID 15102850

Complex: BLOC-1 complex
Complex Portal accession: CPX-1910
Also called: Biogenesis of Lysosome-related Organelles Complex-1

Critical for melanosome biogenesis and also implicated in neurological function and disease. Implicated in the formation and/or maturation of tubular vesicular intermediates between endosomes and lysosome-related organelles. Possible role in intracellular protein trafficking.

Properties: Consists of eight globular domains of approximately equal diameter (30 A) connected in a linear chain, approx. 300A long and 30A in diameter. The individual domains are flexibly connected such that the linear chain undergoes bending by as much as 45 degrees. The complex is elongated, with the heterotrimeric subcomplexes forming separate arms. Two stable subcomplexes have been identified, pallidin-Cappuccino-BLOS1 and dysbindin-Snapin-BLOS2, but no distinct role has been identified for these sub-complexes.

Gene Ontology: melanosome organization (GO:0032438); BLOC-1 complex (GO:0031083)